Organism: Homo sapiens
Source: DisGeNet, disease

Members (2):
1. INPP5K, SIL1

Category: Marinesco-Sjogren syndrome